RHEA:39579: (3R)-hydroxy-(8Z,11Z,14Z,17Z,20Z,23Z)-hexacosahexaenoyl-CoA = (2E,8Z,11Z,14Z,17Z,20Z,23Z)-hexacosaheptaenoyl-CoA + H2O

Left side:
- (3R)-hydroxy-(8Z,11Z,14Z,17Z,20Z,23Z)-hexacosahexaenoyl-CoA [(3R,8Z,11Z,14Z,17Z,20Z,23Z)-hydroxyhexacosahexaenoyl-CoA(4−)]: CHEBI:76491; formula C47H70N7O18P3S, charge -4; SMILES CC/C=C\C/C=C\C/C=C\C/C=C\C/C=C\C/C=C\CCCC[C@@H](O)CC(=O)SCCNC(=O)CCNC(=O)[C@H](O)C(C)(C)COP(=O)([O-])OP(=O)([O-])OC[C@H]1O[C@@H](n2cnc3c(N)ncnc32)[C@H](O)[C@@H]1OP(=O)([O-])[O-]
Right side:
- (2E,8Z,11Z,14Z,17Z,20Z,23Z)-hexacosaheptaenoyl-CoA [(2E,8Z,11Z,14Z,17Z,20Z,23Z)-hexacosaheptaenoyl-CoA(4−)]: CHEBI:76493; formula C47H68N7O17P3S, charge -4; SMILES CC/C=C\C/C=C\C/C=C\C/C=C\C/C=C\C/C=C\CCCC/C=C/C(=O)SCCNC(=O)CCNC(=O)[C@H](O)C(C)(C)COP(=O)([O-])OP(=O)([O-])OC[C@H]1O[C@@H](n2cnc3c(N)ncnc32)[C@H](O)[C@@H]1OP(=O)([O-])[O-]
- H2O [water]: CHEBI:15377; formula H2O, charge 0; SMILES O
Reaction SMILES (left to right): CC/C=C\C/C=C\C/C=C\C/C=C\C/C=C\C/C=C\CCCC[C@@H](O)CC(=O)SCCNC(=O)CCNC(=O)[C@H](O)C(C)(C)COP(=O)([O-])OP(=O)([O-])OC[C@H]1O[C@@H](N2C=NC3=C2N=CN=C3N)[C@H](O)[C@@H]1OP(=O)([O-])[O-]>>CC/C=C\C/C=C\C/C=C\C/C=C\C/C=C\C/C=C\CCCC/C=C/C(=O)SCCNC(=O)CCNC(=O)[C@H](O)C(C)(C)COP(=O)([O-])OP(=O)([O-])OC[C@H]1O[C@@H](N2C=NC3=C2N=CN=C3N)[C@H](O)[C@@H]1OP(=O)([O-])[O-].[H]O[H]
Status: approved, chemically balanced.
Gene Ontology function: GO:0080023 (2E)-enoyl-CoA hydratase activity
Specific form of: a (3R)-3-hydroxyacyl-CoA = a (2E)-enoyl-CoA + H2O (RHEA:26526)

Literature: PMID:18554506
